aceglutamide
Danio rerio, Comparative Toxicogenomics Database, MeSH C032007

Effects on cell and tissue processes:
- [[Polypropylenes results in increased abundance of Microplastics] which affects metabolic process] which results in decreased abundance of aceglutamide, in Intestines (PMID 39288879)
